A compound

[Properties]
Formula: C4H9ClO4S2
Exact mass: 219.9631
Mol weight: 220.70

[Reactions]
Chloroethylene oxide + Coenzyme M <=> this compound (R11899, EC 4.4.1.23)
this compound <=> Acetyl-CoA (R11900)

[Pathways]
Chloroalkane and chloroalkene degradation (map00625)
Microbial metabolism in diverse environments (map01120)

This compound is 2-Chloro-2-hydroxyethyl-CoM.
KEGG compound C21753

[Cross-references]
PubChem: 354264347
